Rad50: innate immunity interactions
Curated in InnateDB. Organism: Mus musculus.

Stab1 physically associates with Rad50 gene (physical association; Rad50 DNA). chromatin immunoprecipitation assay, T-helper 2 cell, PMID 17057718
Stat5a physically associates with Rad50 gene (physical association; Rad50 DNA). chromatin immunoprecipitation assay, T-helper 2 cell, spleen, PMID 18820682
Stat5b physically associates with Rad50 gene (physical association; Rad50 DNA). chromatin immunoprecipitation assay, T-helper 2 cell, spleen, PMID 18820682